MNXR103806: RE3150

Reaction: (9Z,12Z,15Z,18Z)-tetracosatetraenoyl-CoA + NADP(+) = (2E,9Z,12Z,15Z,18Z)-tetracosapentaenoyl-CoA + H(+) + NADPH
Mass and charge balanced.
Compounds:
- (9Z,12Z,15Z,18Z)-tetracosatetraenoyl-CoA (MNXM1104014; chebi:74087), C45H70N7O17P3S, charge -4, SMILES CCCCC/C=C\C/C=C\C/C=C\C/C=C\CCCCCCCC(=O)SCCNC(=O)CCNC(=O)[C@H](O)C(C)(C)COP(=O)([O-])OP(=O)([O-])OC[C@H]1O[C@@H](N2C=NC3=C2N=CN=C3N)[C@H](O)[C@@H]1OP(=O)([O-])[O-]
- NADP(+) (MNXM5; chebi:58349), C21H25N7O17P3, charge -3, SMILES NC(=O)C1=CC=C[N+]([C@@H]2O[C@H](COP(=O)([O-])OP(=O)([O-])OC[C@H]3O[C@@H](N4C=NC5=C4N=CN=C5N)[C@H](OP(=O)([O-])[O-])[C@@H]3O)[C@@H](O)[C@H]2O)=C1
- (2E,9Z,12Z,15Z,18Z)-tetracosapentaenoyl-CoA (MNXM145987; chebi:76418), C45H68N7O17P3S, charge -4, SMILES CCCCC/C=C\C/C=C\C/C=C\C/C=C\CCCCC/C=C/C(=O)SCCNC(=O)CCNC(=O)[C@H](O)C(C)(C)COP(=O)([O-])OP(=O)([O-])OC[C@H]1O[C@@H](N2C=NC3=C2N=CN=C3N)[C@H](O)[C@@H]1OP(=O)([O-])[O-]
- H(+) (MNXM1; mnx:PROTON), H, charge 1, SMILES [H+]
- NADPH (MNXM738702; chebi:57783), C21H26N7O17P3, charge -4, SMILES NC(=O)C1=CN([C@@H]2O[C@H](COP(=O)([O-])OP(=O)([O-])OC[C@H]3O[C@@H](N4C=NC5=C4N=CN=C5N)[C@H](OP(=O)([O-])[O-])[C@@H]3O)[C@@H](O)[C@H]2O)C=CC1
EC numbers: 1.3.1.93 (very-long-chain enoyl-CoA reductase)

The same reaction in each source database:
- BiGG RE3150C (RE3150): Nicotinamide adenine dinucleotide phosphate + Tetracosa-9,12,15,18-all-cis-tetraenoyl-CoA = H+ + Nicotinamide adenine dinucleotide phosphate - reduced + 2-trans-9,12,15,18-all-cis-tetracosapentaenoyl-CoA
- BiGG RE3150R (RE3150): Nicotinamide adenine dinucleotide phosphate + Tetracosa-9,12,15,18-all-cis-tetraenoyl-CoA = H+ + Nicotinamide adenine dinucleotide phosphate - reduced + 2-trans-9,12,15,18-all-cis-tetracosapentaenoyl-CoA
- MetaCyc RXN-17111: (9Z,12Z,15Z,18Z)-tetracosatetraenoyl-CoA + NADP+ <= (2E,9Z,12Z,15Z,18Z)-tetracosapentaenoyl-CoA + NADPH + H+
- Rhea 39347: (2E,9Z,12Z,15Z,18Z)-tetracosapentaenoyl-CoA + NADPH + H(+) = (9Z,12Z,15Z,18Z)-tetracosatetraenoyl-CoA + NADP(+)
- ModelSEED rxn48250: NADP + (9Z,12Z,15Z,18Z)-Tetracosatetraenoyl-CoA = NADPH + H+ + (2E,9Z,12Z,15Z,18Z)-tetracosa-2,9,12,15,18-pentaenoyl-CoA
- VMH RE3150C: h + Nicotinamide adenine dinucleotide phosphate - reduced + 2-trans-9,12,15,18-all-cis-tetracosapentaenoyl-CoA => Nicotinamide adenine dinucleotide phosphate + tetracosa-9,12,15,18-all-cis-tetraenoyl-CoA
- VMH RE3150R: h + Nicotinamide adenine dinucleotide phosphate - reduced + 2-trans-9,12,15,18-all-cis-tetracosapentaenoyl-CoA => Nicotinamide adenine dinucleotide phosphate + tetracosa-9,12,15,18-all-cis-tetraenoyl-CoA
